# apo carotenoid C25 terpenoid

SwissLipids class SLM:000782255.
Parent class: apo carotenoid
ChEBI: CHEBI:53184
Lipid structures in the class: 2